Organism: Homo sapiens

Regulation collected from pathway and interaction resources:
- AR (Androgen receptor) regulates transcription of [this gene product] [HTRIdb; PMID 20610535]
- Binding partners, no direction known: SUFU [HuRI, IntAct; PMID 20211142, 32296183]

Intercellular roles and location: intracellular

Target: HDX
Identifier: Q7Z353
Protein name: Highly divergent homeobox